Glutamate Metabolism in Escherichia coli str. K-12 substr. MG1655
Subsystem of iAF1260, a genome-scale metabolic model of Escherichia coli str. K-12 substr. MG1655. It holds 4 reactions and 7 genes.

reaction | equation | compartment | EC | gene rule | PMID
Glutaminase | L-Glutamine + H2O → L-Glutamate + Ammonium | cytosol | 6.3.5.2, 4.3.3.6, 6.3.5.5, 1.4.7.1, 6.3.5.4, 3.5.1.2, 6.3.4.2, 1.4.1.13, 3.5.1.38 | pabB or glsB or glsA | -
Glutamate Decarboxylase | L-Glutamate + H+ → 4-Aminobutanoate + CO2 | cytosol | 4.1.1.15 | gadB or gadA | -
Glutamate dehydrogenase (NADP) | L-Glutamate + H2O + NADP+ ⇌ 2-Oxoglutarate + H+ + NADPH + Ammonium | cytosol | 1.4.1.13, 1.4.1.3, 1.4.1.4 | gdhA | -
Glutaminase | L-Glutamine + H2O → L-Glutamate + Ammonium | periplasm | 6.3.5.2, 4.3.3.6, 6.3.5.5, 1.4.7.1, 6.3.5.4, 3.5.1.2, 6.3.4.2, 1.4.1.13, 3.5.1.38 | ansB | -